FBXO30 (F-box protein 30)
Homo sapiens, UbiBrowser, known E3 ligase substrates

E3 family: F-box

Substrates (1):
- RARG (retinoic acid receptor gamma): Collectively, our results demonstrate that RARgamma levels are controlled by FBXO30-mediated ubiquitination and that FBXO30 is a key regulator of BMP signaling; PMID 31320612
